Target: DNTT
Organism: Homo sapiens
Identifier: P04053
Protein name: DNA nucleotidylexotransferase

Regulation collected from pathway and interaction resources:
- DNTTIP1 (Deoxynucleotidyltransferase terminal-interacting protein 1) activates DNTT [HPRD, Lit-BM-17, Wang; PMID 11473582]
- Signalling regulators without a cited paper, each inhibits DNTT: MAX, MYC [Wang]
- IKZF1 (DNA-binding protein Ikaros) induces transcription of DNTT [ExTRI, NTNU.Curated; PMID 11459831, 18223295, 1922043, 7935426, 8887642]
- ETS1 (Protein C-ets-1) induces transcription of DNTT [ExTRI, NTNU.Curated, PAZAR, RegNetwork, TRED, DoRothEA confidence A; PMID 8887642]
- Small molecules without a cited paper, each acts on DNTT: 3657 [CancerDrugsDB]
- Binding partners, no direction known: ABTB2 [HPRD, Lit-BM-17; PMID 18429817]; DNTTIP2 [HPRD, Lit-BM-17; PMID 12786946]; XRCC6 [HPRD, SPIKE; PMID 10570175, 16189514]

Intercellular roles and location: intracellular